Oryzalexin S biosynthesis

Organism: Oryza sativa
Source: Plant Reactome R-OSA-1119521; GO: diterpene phytoalexin biosynthetic process (GO:0051502)

Oryzalexin S biosynthesis
Developed by Gramene.org
PMID: 17872948

Parent pathway: Secondary metabolism

Steps in order:

Step 1: syn-copalyl diphosphate->stemar-13-ene
Reaction: syn-copalyl diphosphate -> stemar-13-ene
Location: plastid stroma
Catalysed by: terpene synthase (LOC_OS11G28530.1) (KSL8)
Syn-copalyl diphosphate is converted to stemar-13-ene by enzymatic activity of terpene synthase.
Where:
  syn-copalyl diphosphate = 5alpha,9beta,10alpha-labda-8(20),13-dien-15-yl diphosphate
Leads to: step 2

Step 2: stemar-13-ene->oryzalexin S
Reaction: stemar-13-ene -> oryzalexin S
Location: plastid stroma

Participating genes (1): KSL8